MNXR158030: reaction in the MetaNetX namespace

Reaction: Apo[acp] + CoA = Holo[acp] + adenosine 3',5'-bisphosphate
Not balanced or not checked.
Compounds:
- Apo[acp] (MNXM1092493; biggM:aacp)
- CoA (MNXM727276; chebi:57287), C21H32N7O16P3S, charge -4, SMILES CC(C)(COP(=O)([O-])OP(=O)([O-])OC[C@H]1O[C@@H](N2C=NC3=C2N=CN=C3N)[C@H](O)[C@@H]1OP(=O)([O-])[O-])[C@@H](O)C(=O)NCCC(=O)NCCS
- Holo[acp] (MNXM1093092; biggM:hacp)
- adenosine 3',5'-bisphosphate (MNXM1103458; chebi:58343), C10H11N5O10P2, charge -4, SMILES NC1=NC=NC2=C1N=CN2[C@@H]1O[C@H](COP(=O)([O-])[O-])[C@@H](OP(=O)([O-])[O-])[C@H]1O

The same reaction in each source database:
- BiGG HACPS: Adenosine 3',5'-bisphosphate + Holo[acp] = Coenzyme A + Apo[acp]
